Organism: Streptococcus pneumoniae (strain ATCC 700669 / Spain 23F-1)

Sub-pathway: GMP from XMP (L-Gln route)
Step 1 of 1: GMP synthase [glutamine-hydrolyzing], gene guaA (SPN23F14100), UniProt B8ZKZ5, EC 6.3.5.2
  XMP + L-glutamine + ATP + H2O = GMP + L-glutamate + AMP + diphosphate + 2 H(+) [RHEA:11680]
  Evidence for the pathway: by sequence model

Pathway: GMP biosynthesis (purine metabolism) in Streptococcus pneumoniae (strain ATCC 700669 / Spain 23F-1).
